Reactions and enzymes of one metabolic pathway
- assimilatory sulfite reductase (NADPH) (EC 1.8.1.2) [Saccharomyces cerevisiae S288C MET10, MET5; Escherichia coli K-12 cysI, cysJ; Bacillus subtilis subsp. subtilis str. 168 cysI, cysJ]: hydrogen sulfide + 3 NADP+ + 3 H2O = sulfite + 3 NADPH + 3 H+
   note: natural substrates
   ids: KEGG R00858; MetaCyc SULFITE-REDUCT-RXN; BRENDA BR36931
- sulfate adenylyltransferase (EC 2.7.7.4) [Homo sapiens PAPSS1, PAPSS2; Mus musculus Papss1, Papss2; Saccharomyces cerevisiae S288C MET3; Escherichia coli K-12 cysD, cysN; Arabidopsis thaliana APS1, APS2, APS3, APS4; Bacillus subtilis subsp. subtilis str. 168 sat, yitA]: ATP + sulfate = diphosphate + adenylyl sulfate
   note: natural substrates
   ids: KEGG R00529; MetaCyc SULFATE-ADENYLYLTRANS-RXN; SABIO-RK 947; BRENDA BR47884
- adenylyl-sulfate reductase (thioredoxin) (EC 1.8.4.10) [Bacillus subtilis subsp. subtilis str. 168 cysH, cysH1]; phosphoadenylyl-sulfate reductase (thioredoxin) (EC 1.8.4.8) [Saccharomyces cerevisiae S288C MET16; Escherichia coli K-12 cysH]; adenylyl-sulfate reductase (glutathione) (EC 1.8.4.9) [Arabidopsis thaliana APR1, APR2, APR3]; adenylyl-sulfate reductase (EC 1.8.99.2): AMP + sulfite + thioredoxin disulfide = 5'-adenylyl sulfate + thioredoxin
   note: natural substrates, generic
   ids: KEGG R07176; MetaCyc RXN-12019; BRENDA BR47380
Gene names in square brackets are Swiss-Prot proteins with that EC number.

Pathway: assimilatory sulfate reduction III (MetaCyc pathway; reactions matched in BKMS-react)